ST3GAL6 (Homo sapiens): relations recorded in Recon X
The pairs below are inferred automatically from reactions and complexes. Any citations are for those, not for the pair itself.

ST3GAL6 catalyses a step that follows the step catalysed by B3GNT3 [PMID 10072769, 10206952]; SLC35A1 [PMID 8288606, 8333853, 8611500, 8920913, 9010752, 9644260 and 8 more].
ST3GAL6 catalyses a step that precedes the step catalysed by CHPT1 [PMID 10191259, 10206952, 12221122]; FUT9 [PMID 10206952, 10386598]; SLC35A1 [PMID 8288606, 8333853, 8611500, 8920913, 9010752, 9644260 and 8 more]; ST8SIA5 [PMID 9199191, 10206952].
ST3GAL6 controls consumption of CMP-N-acetyl-beta-neuraminate(2-) [PMID 8288606, 8333853, 8611500, 8920913, 9822625, 10206952 and 4 more]; beta-D-galactosyl-(1->4)-N-acetyl-beta-D-glucosaminyl-(1->3)-beta-D-galactosyl-(1->4)-beta-D-glucosylceramide [PMID 10206952]; poly(N-acetyllactosamine) [PMID 10206952].
ST3GAL6 controls production of alpha-Neu5Ac-(2->3)-beta-D-Gal-(1->4)-beta-D-GlcNAc-(1->3)-beta-D-Gal-(1->4)-beta-D-GlcNAc-(1->3)-beta-D-Gal-(1->4)-beta-D-Glc-(1<->1')-Cer [PMID 10206952]; alpha-Neup5NAc-(2->3)-beta-D-Galp-(1->4)-beta-D-GlcpNAc-(1->3)-beta-D-Galp-(1->4)-beta-D-Glcp-(1<->1')-Cer [PMID 10206952]; cytidine 5'-monophosphate(2-) [PMID 8288606, 8333853, 8611500, 8920913, 9822625, 10206952 and 4 more].